Relations of Homo sapiens EPAS1 in Comparative Toxicogenomics Database, through Pathway Commons
Gene-to-gene relations here were derived automatically, often by joining two papers through a shared chemical. They need not mean that one gene acts on the other.

EPAS1 changes the state of COX4I1; MYC [PMID 20046830]; TP53 [PMID 22447124]; USF2 [PMID 23958427].
EPAS1 controls expression of BASP1 [PMID 30090327]; BMI1 [PMID 22662215]; CD44 [PMID 25805230]; CDKN1A [PMID 22447124]; CPT1A [PMID 24503013, 30334557]; EPO [PMID 7836384, 8387214, 8663540, 8917528, 9000051, 9027736 and 4 more]; FASN [PMID 24503013]; HIF1A [PMID 25805230]; MALAT1 [PMID 26735578]; MIR191 [PMID 29277653, 30090327]; MMP9 [PMID 30090327]; MYC [PMID 24236059]; NANOG [PMID 12787504, 12787505, 15108323, 15582778, 15743839, 15860457 and 20 more]; NEK8 [PMID 25451921]; POU5F1 [PMID 16510872, 25805230]; PPARGC1A [PMID 24503013]; PROM1 [PMID 25805230]; SCD [PMID 24503013]; SOD2 [PMID 23958427]; SOX2 [PMID 14688391, 15493035, 15519247, 15988017, 16153702, 17068183 and 7 more]; SREBF1 [PMID 24503013]; TWIST1 [PMID 17873906, 22662215]; USP28 [PMID 20046830]; VEGFA [PMID 8756616, 8917528, 9113979, 14744778, 17097563, 17804822 and 3 more]; WT1 [PMID 30090327].
EPAS1 has its expression controlled by EGF [PMID 24758408]; HIF1A [PMID 25805230]; HMOX1 [PMID 23406266]; IL1B [PMID 23406266]; MALAT1 [PMID 26735578]; MIR182 [PMID 30334557]; NOG [PMID 27188386]; NR1I2 [PMID 21127053]; PPARG [PMID 16197558]; TGFB1 [PMID 30165855]; YES1 [PMID 24790010].
EPAS1 has its state changed by ABCG2 [PMID 35504338, 37660740]; ESR1 [PMID 31689473, 35504338]; GCLC [PMID 35504338]; MALAT1 [PMID 26735578]; MT1A [PMID 22995156, 35504338]; MT2A [PMID 20303360, 21328412, 35504338]; SLC11A2 [PMID 12388109, 22562489, 28904291, 35504338]; SLC39A14 [PMID 28904291, 35504338]; SLC39A8 [PMID 22345571, 26102734, 34822840, 35504338]; SLC47A1 [PMID 27871888, 35504338]; SLC47A2 [PMID 27871888, 35504338]; TNF [PMID 22345571, 35504338]; TRPM7 [PMID 32080757, 35504338]; TRPV5 [PMID 23968883, 35504338]; TRPV6 [PMID 21146870, 23968883, 35504338]; VHL [PMID 12615973, 12788921, 18184961, 18337469, 19208626].
EPAS1 is affected by 17beta-estradiol [PMID 24758408, 28591870, 28711546, 30165855, 32145629]; 2-(2-amino-3-methoxyphenyl)chromen-4-one [PMID 23958427]; 2-methylcholine [PMID 21179406]; 2-palmitoylglycerol [PMID 37199045]; 4-hydroxy-TEMPO [PMID 24755467]; 5-fluorouracil [PMID 16557594]; Aflatoxin B2 alpha [PMID 30157460]; BKM120 [PMID 36139627]; Bisphenol B [PMID 28591870]; Copper [PMID 30911355]; Dasatinib [PMID 20579391]; FREE Fe [PMID 17973296]; Iron [PMID 17973296]; L-ascorbic acid [PMID 16288478]; LY294002 [PMID 23958427]; N-acetyl-L-cysteine [PMID 23958427]; N-benzyloxycarbonyl-L-leucyl-L-leucyl-L-leucinal [PMID 22447124, 26735578, 35504338]; N-methyl-4-phenylpyridinium [PMID 25234470]; N-oxalylglycine [PMID 35504338]; Nor-9-carboxy-delta9-THC [PMID 30521419]; T-2 toxin [PMID 22800716, 34581912]; Trolox [PMID 23958427]; acetaldehyde [PMID 35504338]; aflatoxin B1 [PMID 27153756, 30157460]; all-trans-retinoic acid [PMID 15894607, 17138961, 21934132].
EPAS1 is affected by ammonium chloride [PMID 35504338]; aristolochic acid A [PMID 21554934, 33212167]; arsenite(3-) [PMID 22447124]; atrazine [PMID 22378314]; benzo[a]pyrene [PMID 19770486, 22228805, 30453624]; benzo[a]pyrene diol epoxide I [PMID 19150397, 20382639]; bis(2-ethylhexyl) phthalate [PMID 31163220]; bisphenol A [PMID 25181051, 28711546, 29275510, 30816183, 30903817, 31601247 and 1 more]; bisphenol F [PMID 28591870]; butan-1-ol [PMID 29432896]; cadmium atom [PMID 35504338]; chelator [PMID 30911355]; chloropicrin [PMID 26352163]; ciglitazone [PMID 16197558]; cinnamaldehyde [PMID 19524605]; cobalt dichloride [PMID 18515279, 21036805, 21558026, 21863063, 23545307, 23958427 and 3 more]; copper(II) sulfate [PMID 19549813]; crocidolite asbestos [PMID 18687144]; curcumin [PMID 20554536]; cycloheximide [PMID 23958427, 26735578]; cyclosporin A [PMID 19770486, 20106945, 25562108, 27989131]; deguelin [PMID 19336726]; delphinidin [PMID 18603805]; desferrioxamine B [PMID 18353899, 18515279, 21558026, 22447124, 26735578, 27287256]; diazinon [PMID 22964155].
EPAS1 is affected by diclofenac [PMID 12912967]; dicrotophos [PMID 28302478]; dinophysistoxin 1 [PMID 28939011]; dioxygen [PMID 12606543, 18353899, 20554536, 20862257, 21994956, 22815834 and 10 more]; disodium selenite [PMID 24383545]; dorsomorphin [PMID 27188386]; doxorubicin [PMID 26873546, 29803840]; ethanol [PMID 29432896]; formaldehyde [PMID 35504338]; fulvestrant [PMID 31601247]; galangin [PMID 17973296]; glutathione [PMID 23958427]; hydralazine [PMID 17183730]; hydrogen peroxide [PMID 18603805, 20044591, 34581912]; ibuprofen [PMID 12912967]; indoxyl sulfate [PMID 21863063]; iron(2+) sulfate (anhydrous) [PMID 17973296]; ketoconazole [PMID 36621641, 37077353]; ketorolac [PMID 12912967]; leflunomide [PMID 28988120]; menadione [PMID 20044591]; mercury dibromide [PMID 26272509, 27188386]; methotrexate [PMID 17400583]; methyl methanesulfonate [PMID 23649840]; nickel sulfate [PMID 16288478, 20046830, 22714537].
EPAS1 is affected by niclosamide [PMID 36318118]; ochratoxin A [PMID 21554934]; okadaic acid [PMID 28939011]; panobinostat [PMID 26272509, 27188386]; pevonedistat [PMID 35504338]; phenylmercury acetate [PMID 26272509, 27188386]; piroxicam [PMID 21858171]; protoporphyrin [PMID 23624237]; quercetin [PMID 17973296]; quercitrin [PMID 25193878]; rifampicin [PMID 21127053]; rotenone [PMID 29955902]; silicon dioxide [PMID 25895662]; sodium arsenite [PMID 22662215, 22714537, 26735578, 27287256, 29277653, 30090327 and 2 more]; sotorasib [PMID 36139627]; squalene [PMID 33219891]; sunitinib [PMID 31533062]; temozolomide [PMID 31758290]; thapsigargin [PMID 22378314]; topotecan [PMID 30090327]; trametinib [PMID 36139627]; trichostatin A [PMID 24935251, 26272509, 27188386, 28542535]; tunicamycin [PMID 22378314]; valproic acid [PMID 17183730, 23179753, 24383497, 24935251, 26272509, 27188386 and 1 more]; vorinostat [PMID 18769122].
EPAS1 is in a complex with BMI1; MALAT1; MIR191; TWIST1; USF2; VHL.